ATP binding cassette subfamily A
Organism: Homo sapiens
Source: HGNC, mainclass

Members (12):
1. ABCA1, ABCA10, ABCA12, ABCA13, ABCA2, ABCA3, ABCA4, ABCA5, ABCA6, ABCA7, ABCA8, ABCA9